Organism: Homo sapiens
Source: CollecTRI2
Regulator class: DNA-binding transcription factor
Content: signed links from curated resources and from text mining of abstracts (ExTRI2); counts in brackets are statements of an increase or a decrease

Activated targets (81):
- MITF (melanocyte inducing transcription factor): ExTRI2; PMID 21346776
- PCBD2 (pterin-4 alpha-carbinolamine dehydratase 2): ExTRI2; PMID 33749890
- B3GALT5 (beta-1,3-galactosyltransferase 5): ExTRI2, GEREDB (2 up, 0 down); PMID 12855703
- AKR1C4 (aldo-keto reductase family 1 member C4): ExTRI2, SIGNOR (2 up, 0 down); PMID 2044952, 12220531
- SERPINA6 (serpin family A member 6): ExTRI2, GEREDB, NTNU Curated (2 up, 0 down); PMID 9089658
- SEMA6A (semaphorin 6A): ExTRI2; PMID 36266461, 29156765
- FABP1 (fatty acid binding protein 1): ExTRI2; PMID 12646418
- SLC12A3 (solute carrier family 12 member 3): ExTRI2; PMID 28577853
- SEMA3D (semaphorin 3D): ExTRI2; PMID 36266461
- BUB1B (BUB1 mitotic checkpoint serine/threonine kinase B): ExTRI2; PMID 28807937
- AFP (alpha fetoprotein): ExTRI2, SIGNOR (4 up, 0 down); PMID 7549116, 7518671, 8550050
- SERPINA1 (serpin family A member 1): ExTRI2 (4 up, 0 down); PMID 11880302, 3263567, 10330009
- SLC2A2 (solute carrier family 2 member 2): ExTRI2 (4 up, 0 down); PMID 25079440, 34223824, 25705165, 29093331
- ATP1A1 (ATPase Na+/K+ transporting subunit alpha 1): ExTRI2; PMID 22269832
- CDH1 (cadherin 1): ExTRI2; PMID 19048126
- STAT3 (signal transducer and activator of transcription 3): ExTRI2; PMID 22759397
- ONECUT1 (one cut homeobox 1): ExTRI2, GEREDB; PMID 16380477
- PTPN13 (protein tyrosine phosphatase non-receptor type 13): ExTRI2; PMID 18413347
- SI (sucrase-isomaltase): ExTRI2, NTNU Curated (5 up, 2 down); PMID 8006012, 16802690, 15522234, 11395488
- SLC22A12 (solute carrier family 22 member 12): ExTRI2, GEREDB (3 up, 0 down); PMID 17855651
- MAP2K7 (mitogen-activated protein kinase kinase 7): ExTRI2; PMID 25079440
- KIF12 (kinesin family member 12): ExTRI2, TFactS, GEREDB (3 up, 0 down); PMID 19005009, 30250217, 31098302, 29156765
- CYP2E1 (cytochrome P450 family 2 subfamily E member 1): ExTRI2; PMID 7710685
- MYC (MYC proto-oncogene, bHLH transcription factor): ExTRI2; PMID 21346776, 34953915
- HNF4A (hepatocyte nuclear factor 4 alpha): ExTRI2, GEREDB (5 up, 0 down); PMID 8290348, 11585914, 16479257, 31098302, 10518495
- LHX1 (LIM homeobox 1): NTNU Curated; PMID 21281489
- IHH (Indian hedgehog signaling molecule): ExTRI2; PMID 15668393
- GPX1 (glutathione peroxidase 1): ExTRI2; PMID 28285191
- KCNJ16 (potassium inwardly rectifying channel subfamily J member 16): ExTRI2 (6 up, 0 down); PMID 28577853, 35554666
- UMOD (uromodulin): ExTRI2, TRRUST, SIGNOR, GEREDB (8 up, 1 down); PMID 18846391, 15029248, 15649945, 22269832, 24594405, 29961928, 25503683
- NR1H4 (nuclear receptor subfamily 1 group H member 4): ExTRI2; PMID 35554666, 28507058
- MTTP (microsomal triglyceride transfer protein): ExTRI2; PMID 35460694
- CLU (clusterin): ExTRI2; PMID 36426859
- NRP1 (neuropilin 1): ExTRI2; PMID 36266461
- HSPD1 (heat shock protein family D (Hsp60) member 1): ExTRI2; PMID 23661456
- ANPEP (alanyl aminopeptidase, membrane): ExTRI2 (2 up, 0 down); PMID 7492330
- ALB (albumin): ExTRI2, SIGNOR (4 up, 0 down); PMID 1673926, 20979532
- ESR1 (estrogen receptor 1): ExTRI2; PMID 23661456
- NEUROG3 (neurogenin 3): ExTRI2, NTNU Curated; PMID 22820919, 33527355, 25715395, 19487809
- ZEB2 (zinc finger E-box binding homeobox 2): ExTRI2 (2 up, 1 down); PMID 26292219, 36177008
- IGF1 (insulin like growth factor 1): ExTRI2, NTNU Curated (3 up, 0 down); PMID 17210751, 30290432
- SLIT2 (slit guidance ligand 2): ExTRI2; PMID 36266461
- RB1 (RB transcriptional corepressor 1): ExTRI2; PMID 28807937
- BAIAP2L2 (BAR/IMD domain containing adaptor protein 2 like 2): ExTRI2; PMID 36520027
- EGR2 (early growth response 2): GEREDB; PMID 12835397
- ABCC2 (ATP binding cassette subfamily C member 2): ExTRI2, NTNU Curated (4 up, 0 down); PMID 17210751
- UGT1A7 (UDP glucuronosyltransferase family 1 member A7): TFactS; PMID 10908299
- ACE2 (angiotensin converting enzyme 2): ExTRI2 (3 up, 0 down); PMID 24100303, 16297991, 33244381
- PLG (plasminogen): ExTRI2; PMID 21385055
- PPARGC1A (PPARG coactivator 1 alpha): ExTRI2 (2 up, 0 down); PMID 28739648
- MAD2L1 (mitotic arrest deficient 2 like 1): ExTRI2; PMID 28807937
- MIR200B (microRNA 200b): ExTRI2 (2 up, 0 down); PMID 26292219, 32495507
- BCL2 (BCL2 apoptosis regulator): ExTRI2 (2 up, 0 down); PMID 26030369
- FXYD2 (FXYD domain containing ion transport regulator 2): ExTRI2, TRRUST, SIGNOR, GEREDB (7 up, 0 down); PMID 24204001, 19389850, 35554666, 26910837, 21130072, 22269832, 30175537
- RUNX1 (RUNX family transcription factor 1): ExTRI2; PMID 36177008
- SLC22A8 (solute carrier family 22 member 8): ExTRI2, TFactS, GEREDB (4 up, 0 down); PMID 16793932
- AKT1 (AKT serine/threonine kinase 1): ExTRI2 (2 up, 0 down); PMID 25079440, 35117749
- HOXB1 (homeobox B1): ExTRI2; PMID 15872003
- KCNJ10 (potassium inwardly rectifying channel subfamily J member 10): ExTRI2 (2 up, 0 down); PMID 28577853
- PLAU (plasminogen activator, urokinase): NTNU Curated; PMID 9671480
- SLC22A6 (solute carrier family 22 member 6): ExTRI2; PMID 18029548
- ERBB4 (erb-b2 receptor tyrosine kinase 4): ExTRI2; PMID 23661456
- CLDN14 (claudin 14): ExTRI2; PMID 29561186
- MAPK1 (mitogen-activated protein kinase 1): ExTRI2; PMID 25079440
- EPHB1 (EPH receptor B1): ExTRI2; PMID 22759397
- INS (insulin): ExTRI2, TFactS (4 up, 0 down); PMID 10491332, 17210751, 30290432, 25079440, 31361318
- DCTN6 (dynactin subunit 6): ExTRI2; PMID 28807937
- POU3F2 (POU class 3 homeobox 2): ExTRI2; PMID 21346776
- NNMT (nicotinamide N-methyltransferase): ExTRI2, TFactS, NTNU Curated (11 up, 0 down); PMID 15486044, 16676400
- MMP7 (matrix metallopeptidase 7): TFactS; PMID 12851697
- SLC5A1 (solute carrier family 5 member 1): ExTRI2, GEREDB, NTNU Curated (8 up, 0 down); PMID 18656622
- CLDN10 (claudin 10): ExTRI2; PMID 29561186
- PDX1 (pancreatic and duodenal homeobox 1): ExTRI2, GEREDB (3 up, 1 down); PMID 11731484, 25079440, 26876668, 15668393, 16380477
- CASR (calcium sensing receptor): ExTRI2 (6 up, 0 down); PMID 35554666, 29561186
- PKHD1 (PKHD1 ciliary IPT domain containing fibrocystin/polyductin): ExTRI2, TFactS, NTNU Curated (19 up, 1 down); PMID 15067314, 15647252, 16221171, 15029248, 15649945, 24899057, 32068086, 26292219 and 2 more
- MAFB (MAF bZIP transcription factor B): ExTRI2 (2 up, 0 down); PMID 21098558, 16274963
- SLC26A3 (solute carrier family 26 member 3): ExTRI2 (3 up, 0 down); PMID 25887398
- SLC23A1 (solute carrier family 23 member 1): ExTRI2, GEREDB, NTNU Curated (4 up, 0 down); PMID 19741195
- SEMA3C (semaphorin 3C): ExTRI2; PMID 36266461
- PKD2 (polycystin 2, transient receptor potential cation channel): ExTRI2 (2 up, 0 down); PMID 15029248, 26292219, 32068086, 22269832, 29961928
- NR4A1 (nuclear receptor subfamily 4 group A member 1): ExTRI2; PMID 23661456

Repressed targets (46):
- ACACA (acetyl-CoA carboxylase alpha): ExTRI2; PMID 28285191
- AFM (afamin): ExTRI2, NTNU Curated (1 up, 2 down); PMID 20979532
- ALDOB (aldolase, fructose-bisphosphate B): GEREDB, NTNU Curated (0 up, 2 down); PMID 7843280
- AQP2 (aquaporin 2): ExTRI2; PMID 28507058
- AXIN2 (axin 2): ExTRI2 (0 up, 2 down); PMID 33453998, 31712448
- CCDC80 (coiled-coil domain containing 80): ExTRI2; PMID 31712448
- CCND1 (cyclin D1): ExTRI2 (0 up, 2 down); PMID 33174391
- CDH16 (cadherin 16): ExTRI2, TFactS (1 up, 1 down); PMID 12217876, 12806181, 17093497
- CELA3A (chymotrypsin like elastase 3A): ExTRI2 (1 up, 1 down); PMID 30094008
- CTNNB1 (catenin beta 1): ExTRI2 (0 up, 3 down); PMID 18413347, 33453998, 31712448
- DPP4 (dipeptidyl peptidase 4): ExTRI2, TFactS, GEREDB, NTNU Curated (7 up, 1 down); PMID 16781669, 16297991, 28942246
- EFNA1 (ephrin A1): ExTRI2; PMID 36266461
- EPHA3 (EPH receptor A3): ExTRI2; PMID 36266461
- EPHA4 (EPH receptor A4): ExTRI2; PMID 36266461
- EPHA7 (EPH receptor A7): ExTRI2; PMID 36266461
- FAS (Fas cell surface death receptor): ExTRI2; PMID 28285191
- FOXA3 (forkhead box A3): ExTRI2 (1 up, 1 down); PMID 9233809, 10518496
- GSTA1 (glutathione S-transferase alpha 1): NTNU Curated; PMID 17021248
- HMGCR (3-hydroxy-3-methylglutaryl-CoA reductase): ExTRI2 (1 up, 1 down); PMID 26712526
- HNF1A (HNF1 homeobox A): ExTRI2 (1 up, 2 down); PMID 36572455, 10518496, 15001636
- LEF1 (lymphoid enhancer binding factor 1): ExTRI2 (1 up, 3 down); PMID 33453998
- NES (nestin): ExTRI2; PMID 27196561
- NOX1 (NADPH oxidase 1): ExTRI2; PMID 28942246
- NTN4 (netrin 4): ExTRI2; PMID 36266461
- PCSK9 (proprotein convertase subtilisin/kexin type 9): ExTRI2 (1 up, 1 down); PMID 25652089, 29397939
- PDE4C (phosphodiesterase 4C): ExTRI2; PMID 21670265
- PKD1 (polycystin 1, transient receptor potential channel interacting): ExTRI2 (1 up, 1 down); PMID 26292219, 22269832
- PLXNA2 (plexin A2): ExTRI2; PMID 36266461
- PPARG (peroxisome proliferator activated receptor gamma): ExTRI2 (0 up, 2 down); PMID 32623698, 28622294
- PTH (parathyroid hormone): ExTRI2, NTNU Curated (0 up, 5 down); PMID 23979948
- RNF43 (ring finger protein 43): ExTRI2; PMID 31712448
- SEMA3A (semaphorin 3A): ExTRI2; PMID 36266461
- SEMA4B (semaphorin 4B): ExTRI2; PMID 36266461
- SHH (sonic hedgehog signaling molecule): ExTRI2, GEREDB; PMID 11731484, 15668393
- SLIT3 (slit guidance ligand 3): ExTRI2; PMID 36266461
- SMAD6 (SMAD family member 6): ExTRI2 (0 up, 3 down); PMID 33174391
- SNAI1 (snail family transcriptional repressor 1): ExTRI2; PMID 19048126
- SNAI2 (snail family transcriptional repressor 2): ExTRI2 (0 up, 5 down); PMID 31636385, 33174391, 19048126, 30097458
- SOCS3 (suppressor of cytokine signaling 3): ExTRI2, TFactS, NTNU Curated (0 up, 5 down); PMID 18077349, 22759397, 22641569, 23704921
- SORT1 (sortilin 1): ExTRI2 (0 up, 3 down); PMID 37961802
- SREBF1 (sterol regulatory element binding transcription factor 1): ExTRI2; PMID 28285191
- SREBF2 (sterol regulatory element binding transcription factor 2): ExTRI2 (1 up, 1 down); PMID 26712526
- SRGAP1 (SLIT-ROBO Rho GTPase activating protein 1): ExTRI2; PMID 36266461
- TWIST2 (twist family bHLH transcription factor 2): ExTRI2 (0 up, 2 down); PMID 30097458
- UNC5C (unc-5 netrin receptor C): ExTRI2; PMID 36266461
- UNC5D (unc-5 netrin receptor D): ExTRI2; PMID 36266461

Targets with no sign in the literature, given a positive sign by the database's default rules (34):
- ACAT2 (acetyl-CoA acetyltransferase 2): ExTRI2; PMID 15961790
- CHKA (choline kinase alpha): ExTRI2; PMID 34653285
- CLDN16 (claudin 16): ExTRI2; PMID 22269832
- CLTRN (collectrin, amino acid transport regulator): TFactS
- COBLL1 (cordon-bleu WH2 repeat protein like 1): ExTRI2; PMID 37253881
- CRB3 (crumbs cell polarity complex component 3): ExTRI2; PMID 36546837
- ECI2 (enoyl-CoA delta isomerase 2): ExTRI2; PMID 30655870, 33574924
- ETV5 (ETS variant transcription factor 5): ExTRI2; PMID 29158444
- F13A1 (coagulation factor XIII A chain): ExTRI2; PMID 24040285
- F2 (coagulation factor II, thrombin): ExTRI2; PMID 24040285
- FGB (fibrinogen beta chain): ExTRI2; PMID 24040285
- FOLR1 (folate receptor alpha): HTRI; PMID 12566316
- G6PC1 (glucose-6-phosphatase catalytic subunit 1): ExTRI2; PMID 16443774
- GFRA1 (GDNF family receptor alpha 1): ExTRI2; PMID 29158444
- GLIS3 (GLIS family zinc finger 3): ExTRI2; PMID 25715395
- IFT88 (intraflagellar transport 88): ExTRI2; PMID 15029248, 22269832
- LDLR (low density lipoprotein receptor): ExTRI2; PMID 25652089
- LLGL2 (LLGL scribble cell polarity complex component 2): ExTRI2; PMID 36546837
- MIA2 (MIA SH3 domain ER export factor 2): ExTRI2; PMID 29156765
- MYRF (myelin regulatory factor): ExTRI2; PMID 32997974
- OLFM4 (olfactomedin 4): ExTRI2; PMID 34953915
- PARD6B (par-6 family cell polarity regulator beta): ExTRI2; PMID 36546837
- PCK1 (phosphoenolpyruvate carboxykinase 1): ExTRI2; PMID 7819133
- PCK2 (phosphoenolpyruvate carboxykinase 2, mitochondrial): ExTRI2; PMID 16443774
- PTPRC (protein tyrosine phosphatase receptor type C): ExTRI2; PMID 35796437
- SLC60A2 (solute carrier family 60 member 2): ExTRI2; PMID 29093331
- SOAT2 (sterol O-acyltransferase 2): TFactS
- SOX9 (SRY-box transcription factor 9): ExTRI2, GEREDB; PMID 17563382, 34953915
- SPAG9 (sperm associated antigen 9): ExTRI2; PMID 35796437
- SPP1 (secreted phosphoprotein 1): ExTRI2; PMID 16297991
- SRC (SRC proto-oncogene, non-receptor tyrosine kinase): ExTRI2; PMID 29156765
- TTF1 (transcription termination factor 1): ExTRI2; PMID 31570790
- UGT1A1 (UDP glucuronosyltransferase family 1 member A1): ExTRI2; PMID 10462540
- USP28 (ubiquitin specific peptidase 28): ExTRI2; PMID 29707125

Regulator: HNF1B (HNF1 homeobox B)
